Ankrah2021 - Genome scale metabolic model of Drosophila gut microbe Acetobacter fabarum (BioModels MODEL2002040002): Glycine, serine and threonine metabolis
Organism: Acetobacter fabarum
2 reactions and 5 genes.

1. Choline dehydrogenase, EC 1.1.1.1
   Choline + NAD+ → Betaine aldehyde + H+ + NADH  (cytoplasm)
   Genes: HK20_03165 or HK20_04920 or HK20_07230 or HK20_10545

2. Glycine oxidase, EC 1.4.3.19
   Glycine + H2O + O2 → Glyoxylate + Hydrogen peroxide + Ammonium  (cytoplasm)
   Genes: HK20_00940